Dual role of autophagy in acute myeloid leukemia
The dual role of autophagy in acute myeloid leukemia. Wonhyoung Seo, et al. J Hematol Oncol. 2022;15:51. PMC9077970, F4

Autophagy crosstalks with tumor metabolism in AML pathogenesis. Distorted autophagy in the heterozygous loss of Atg5 protein in AML alters cell metabolism to aerobic glycolysis and enhances its aggressiveness. Decreased glycolysis and accumulation of lactate by syrosingopine (MCT4 inhibitor) inhibits cell proliferation through autophagic cell death. Glutamine depletion through L-asparaginase inhibits the mTOR pathway, strongly activating autophagy and apoptosis. AML with overexpressed FASN gene enhances mTOR signaling to sequester the transcription factor TFEB in the cytoplasm, thus blocking activities of leukemic cell differentiation. Lipid metabolism through autophagy is crucial to maintain the OXPHOS function in AML. When lipophagy is blocked, lipid droplets accumulate in AML cells, which suppress mitochondrial OXPHOS and cause cell death

Candidate Homo sapiens genes, from OCR of the figure and alias matching: MTOR, FASN, TFEB
Candidate Mus musculus genes, from OCR of the figure and alias matching: Mtor, Fasn, Tfeb
